Peptidoglycan Maturation in Acetobacter fabarum
Subsystem of Ankrah2021 - Genome scale metabolic model of Drosophila gut microbe Acetobacter fabarum (BioModels MODEL2002040002), a genome-scale metabolic model of Acetobacter fabarum. It holds 10 reactions and 8 genes.

1. Murein polymerizing transglycosylase, EC 2.4.1.129
   2 Undecaprenyl-diphospho-N-acetylmuramoyl-(N-acetylglucosamine)-L-ala-D-glu-meso-2,6-diaminopimeloyl-D-ala-D-ala [cytoplasm] → 2 H+ [cytoplasm] + two linked disacharide pentapeptide murein units (uncrosslinked, middle of chain) [periplasm] + 2 Undecaprenyl diphosphate [cytoplasm]
   Genes: HK20_07030 and HK20_07530 and HK20_12330 and HK20_11525
   Note: mrcAB;ftsW;murJ

2. Murein polymerizing transglycosylase 2 (three linked units), EC 2.4.1.129
   two linked disacharide pentapeptide murein units (uncrosslinked, middle of chain) [periplasm] + Undecaprenyl-diphospho-N-acetylmuramoyl-(N-acetylglucosamine)-L-ala-D-glu-meso-2,6-diaminopimeloyl-D-ala-D-ala [cytoplasm] → H+ [cytoplasm] + three linked disacharide pentapeptide murein units (uncrosslinked, middle of chain) [periplasm] + Undecaprenyl diphosphate [cytoplasm]
   Genes: HK20_07030 and HK20_07530 and HK20_12330 and HK20_11525
   Note: mrcAB;ftsW;murJ

3. Murein crosslinking transpeptidase 1A:(A2pm->D-ala) (periplasm)
   three linked disacharide pentapeptide murein units (uncrosslinked, middle of chain) → 2 D-Alanine + three disacharide linked murein units (pentapeptide crosslinked tetrapeptide (A2pm->D-ala) tetrapeptide corsslinked tetrapeptide (A2pm->D-ala)) (middle of chain)  (periplasm)
   Genes: HK20_07030 and HK20_12305 and HK20_07525

4. Murein D,D-carboxypeptidase (murein5px4px4p) (periplasm), EC 3.4.16.4
   H2O + three disacharide linked murein units (pentapeptide crosslinked tetrapeptide (A2pm->D-ala) tetrapeptide corsslinked tetrapeptide (A2pm->D-ala)) (middle of chain) → D-Alanine + three disacharide linked murein units (tetrapeptide crosslinked tetrapeptide (A2pm->D-ala) & tetrapeptide corsslinked tetrapeptide (A2pm->D-ala)) (middle of chain)  (periplasm)
   Genes: HK20_03390 or HK20_01160

5. Murein D,D-carboxypeptidase (murein5p5p) (periplasm), EC 3.4.16.4
   H2O + two linked disacharide pentapeptide murein units (uncrosslinked, middle of chain) → D-Alanine + two linked disacharide pentapeptide and tetrapeptide murein units (uncrosslinked, middle of chain)  (periplasm)
   Genes: HK20_03390 or HK20_01160

6. Murein D,D-carboxypeptidase (murein5p4p) (periplasm), EC 3.4.16.4
   H2O + two linked disacharide pentapeptide and tetrapeptide murein units (uncrosslinked, middle of chain) → D-Alanine + two linked disacharide tetrapeptide murein units (uncrosslinked, middle of chain)  (periplasm)
   Genes: HK20_03390 or HK20_01160

7. Murein crosslinking transpeptidase 1A:(A2pm->D-ala) (periplasm)
   two linked disacharide pentapeptide murein units (uncrosslinked, middle of chain) → D-Alanine + two disacharide linked murein units, pentapeptide crosslinked tetrapeptide (A2pm->D-ala) (middle of chain)  (periplasm)
   Genes: HK20_07030 and HK20_12305 and HK20_07525

8. Murein D,D-carboxypeptidase (murein5px4p) (periplasm), EC 3.4.16.4
   H2O + two disacharide linked murein units, pentapeptide crosslinked tetrapeptide (A2pm->D-ala) (middle of chain) → D-Alanine + two disacharide linked murein units, tetrapeptide corsslinked tetrapeptide (A2pm->D-ala) (middle of chain)  (periplasm)
   Genes: HK20_03390 or HK20_01160

9. Murein crosslinking transpeptidase 1B:(A2pm->A2pm) (periplasm), EC 2.4.1.129
   two linked disacharide pentapeptide murein units (uncrosslinked, middle of chain) → D-Alanyl-D-alanine + two disacharide linked murein units, pentapeptide corsslinked tripeptide (A2pm->A2pm) (middle of chain)  (periplasm)
   Genes: HK20_07030

10. Murein D,D-carboxypeptidase (murein5p3p) (periplasm), EC 3.4.16.4
   H2O + two linked disacharide pentapeptide and tripeptide murein units (uncrosslinked, middle of chain) → D-Alanine + two linked disacharide tetrapeptide and tripeptide murein units (uncrosslinked, middle of chain)  (periplasm)
   Genes: HK20_03390 or HK20_01160

Genes: HK20_07030, HK20_07530, HK20_12330, HK20_11525, HK20_03390, HK20_01160, HK20_12305, HK20_07525